Proposed model for interferon-induced senescence
DNA Damage Signaling and p53-dependent Senescence after Prolonged β-Interferon Stimulation. Olga Moiseeva, et al. Mol Biol Cell. 2006 Apr;17(4):1583-1592. PMC1415317, F8

Proposed model for interferon-induced senescence. The immediate effects of interferon treatment are a reversible growth arrest, mitochondrial changes, and p53 modifications (acetylation at K320 and dephosphorylation at serine 392). These changes do not commit the cells to an irreversible withdrawal from the cycling pool. However, chronic stimulation results in an increase in ROS production and activation of the DNA damage signaling pathway. The ATM kinase is a central regulator of the DNA damage response induced by interferon and it activates p53 by promoting its phosphorylation at serine 15 and inducing its transactivation potential. Activation of p53 is then critical to trigger a senescent cell cycle arrest in normal fibroblasts.
